DSE (Homo sapiens): relations recorded in Comparative Toxicogenomics Database
Pathway Commons computed the links between genes from records about chemicals. Many just mean that two genes share a chemical or a treatment in the cited papers.

DSE is affected by (-)-epigallocatechin 3-gallate [PMID 22079256]; 1-chloro-2,4-dinitrobenzene [PMID 17374397]; 17beta-estradiol [PMID 22574217]; 2-methylcholine [PMID 21179406]; 4,4'-sulfonyldiphenol [PMID 31601247]; 4-(ethoxymethylene)-2-phenyloxazol-5-one [PMID 17374397]; CGP 52608 [PMID 28238834]; Copper [PMID 24690739]; Delta(9)-tetrahydrocannabinol [PMID 29691375]; N(alpha)-methyl-L-tryptophan [PMID 31054353]; Selenium [PMID 19244175]; acrylamide [PMID 32763439]; aflatoxin B1 [PMID 20106945, 22100608, 27153756]; all-trans-retinoic acid [PMID 33167477]; aristolochic acid A [PMID 33212167]; benzo[a]pyrene [PMID 20106945, 21632981, 21871943, 27901495, 32234424]; benzo[a]pyrene diol epoxide I [PMID 19150397]; carbamazepine [PMID 25979313]; cisplatin [PMID 27392435, 27594783]; cyclosporin A [PMID 20106945]; disulfiram [PMID 24690739]; formaldehyde [PMID 23649840]; nickel sulfate [PMID 17374397]; paracetamol [PMID 22230336, 29067470]; potassium chromate [PMID 22079256].
DSE is affected by quercetin [PMID 21632981]; quinolin-8-ol [PMID 21632981]; rotenone [PMID 29955902]; tris(2-butoxyethyl) phosphate [PMID 29024780]; valproic acid [PMID 25979313, 29154799]; zoledronic acid [PMID 24714768].
DSE is in a complex with RORA.